MNXR154524: Metabolism (Formation/Degradation) of AlaArgGly

Reaction: L-alanine + glycine + L-arginine = Alanyl-Arginyl-Glycine + 2 H2O
Mass and charge balanced.
Compounds:
- L-alanine (MNXM1105732; chebi:57972), C3H7NO2, charge 0, SMILES C[C@H]([NH3+])C(=O)[O-]
- glycine (MNXM29; chebi:57305), C2H5NO2, charge 0, SMILES [NH3+]CC(=O)[O-]
- L-arginine (MNXM739527; chebi:32682), C6H15N4O2, charge 1, SMILES NC(=[NH2+])NCCC[C@H]([NH3+])C(=O)[O-]
- Alanyl-Arginyl-Glycine (MNXM744599; biggM:alaarggly), C11H23N6O4, charge 1, SMILES CC([NH3+])C(=O)NC(CCCNC(N)=[NH2+])C(=O)NCC(=O)[O-]
- H2O (WATER; mnx:WATER), H2O, charge 0, SMILES [H]O[H]

The same reaction in each source database:
- BiGG ALAARGGLYr (Metabolism (Formation/Degradation) of AlaArgGly): L-Alanine + L-Arginine + Glycine = 2 H2O H2O + Alanyl-Arginyl-Glycine
- VMH ALAARGGLYr: 2 Water + Alanyl-Arginyl-Glycine => L-alanine + Glycine + L-arginine
